# O-antigen biosynthesis locus of Escherichia coli (PUL0200)

Experimentally studied polysaccharide utilization locus (dbCAN-PUL).
Substrate: O-antigen
Direction: biosynthesis
Organism: Escherichia coli
Genome: AB812066, 1-14841
Loci: BAQ01806.1-BAQ01818.1
Evidence: NMR, sugar utilization assay
PMID: 26451883
CAZyme families: GT2,GT2
Paper: Structure and genetics of biosynthesis of the glycosyl phosphate-containing O-polysaccharide of Escherichia coli O160. 26451883, Carbohydr Res. 2015 Nov 19;417:89-93. doi: 10.1016/j.carres.2015.09.007. Epub 2015 Sep 16.

On mild acid degradation of the lipopolysaccharide of Escherichia coli O160, the O-polysaccharide was cleaved by acid-labile glycosyl phosphate linkages in the main chain. The resultant oligosaccharide and the alkali-treated lipopolysaccharide were studied by sugar analysis along with (1)H and (13)C NMR spectroscopies, and the following structure of the branched pentasaccharide repeating unit of the O-polysaccharide was established: The O-antigen gene cluster of E. coli O160 was found to be consistent with the O-polysaccharide structure established.

Genes in order:

wcaM, 1-867 (+)
gne, 1025-2020 (+)
galF, 2263-3156 (+)
wzx, 3506-4753 (+): CAZyme, GT2
wzx, 4743-5744 (+)
wzx, 5744-6676 (+)
wzy, 6673-7773 (+): CAZyme, GT2
wzy, 7770-8789 (+)
wzy, 8796-9614 (+)
gnd, 9763-11169 (+)
ugd, 12128-13294 (+)
wzz, 13384-14418 (+)
hisI, 14515-14841 (-)